FZD4: innate immunity interactions
Curated in InnateDB. Organism: Homo sapiens.

- NDP (Norrin) physically associates with FZD4 (physical association). competition binding, fibroblast, kidney, PMID 21856951
- TSKU physically associates with FZD4 (physical association). coimmunoprecipitation, fibroblast, kidney, PMID 21856951
- WNT2B physically associates with FZD4 (physical association). competition binding, fibroblast, kidney, PMID 21856951